Transport [c, er] in Saccharomyces cerevisiae S288C
Subsystem of yeast-GEM, a genome-scale metabolic model of Saccharomyces cerevisiae S288C, version 9.1.1. It holds 30 reactions and 6 genes.

1. 1D-myo-inositol 1-phosphate transport
   1D-myo-inositol 1-phosphate [endoplasmic reticulum] <-> 1D-myo-inositol 1-phosphate [cytoplasm]

2. ADP transport
   ADP [cytoplasm] <-> ADP [endoplasmic reticulum]

3. ATP transport
   ATP [cytoplasm] <-> ATP [endoplasmic reticulum]

4. CO2 transport
   carbon dioxide [cytoplasm] <-> carbon dioxide [endoplasmic reticulum]

5. coenzyme A transport
   coenzyme A [cytoplasm] <-> coenzyme A [endoplasmic reticulum]

6. dolichol phosphate transport
   dolichyl phosphate [cytoplasm] <-> dolichyl phosphate [endoplasmic reticulum]

7. ergosta-5,6,22,24,(28)-tetraen-3beta-ol transport
   ergosta-5,7,22,24(28)-tetraen-3beta-ol [cytoplasm] <-> ergosta-5,7,22,24(28)-tetraen-3beta-ol [endoplasmic reticulum]

8. ergosterol transport
   ergosterol [endoplasmic reticulum] <-> ergosterol [cytoplasm]

9. H+ diffusion
   H+ [cytoplasm] <-> H+ [endoplasmic reticulum]

10. hexacosanoyl-CoA transport
   hexacosanoyl-CoA [cytoplasm] <-> hexacosanoyl-CoA [endoplasmic reticulum]

11. L-serine transport
   L-serine [cytoplasm] <-> L-serine [endoplasmic reticulum]
   Genes: GAP1 [YKR039W]

12. mannan transport
   mannan [cytoplasm] <-> mannan [endoplasmic reticulum]

13. NADP(+) transport
   NADP(+) [cytoplasm] <-> NADP(+) [endoplasmic reticulum]

14. NADPH transport
   NADPH [cytoplasm] <-> NADPH [endoplasmic reticulum]

15. O2 transport
   oxygen [cytoplasm] <-> oxygen [endoplasmic reticulum]

16. palmitoyl-CoA transport
   palmitoyl-CoA [cytoplasm] <-> palmitoyl-CoA [endoplasmic reticulum]

17. squalene transport
   squalene [cytoplasm] <-> squalene [endoplasmic reticulum]

18. squalene-2,3-epoxide transport
   (S)-2,3-epoxysqualene [endoplasmic reticulum] <-> (S)-2,3-epoxysqualene [cytoplasm]

19. tetracosanoyl-CoA transport
   tetracosanoyl-CoA [cytoplasm] <-> tetracosanoyl-CoA [endoplasmic reticulum]

20. water diffusion
   H2O [cytoplasm] <-> H2O [endoplasmic reticulum]
   Genes: AQY2 [YLL052C] or AQY1 [YPR192W]

21. long-chain base transport
   long-chain base backbone [endoplasmic reticulum] -> long-chain base backbone [cytoplasm]
   Note: pseudo-reaction part of the SLIMEr formalism (PR #112); units in mg/gDWh

22. long-chain base phosphate transport
   long-chain base phosphate backbone [endoplasmic reticulum] -> long-chain base phosphate backbone [cytoplasm]
   Note: pseudo-reaction part of the SLIMEr formalism (PR #112); units in mg/gDWh

23. Manganese-transporting ATPase 1 (EC 3.6.3.-)
   ATP [cytoplasm] + H2O [cytoplasm] + Mn(2+) [cytoplasm] <-> ADP [cytoplasm] + H+ [cytoplasm] + phosphate [cytoplasm] + Mn(2+) [endoplasmic reticulum]
   Genes: SPF1 [YEL031W]
   Note: added after new annotation (PR #142)

24. Zinc transporter YKE4
   Zn(2+) [cytoplasm] <-> Zn(2+) [endoplasmic reticulum]
   Genes: YKE4 [YIL023C]
   Note: added after new annotation (PR #142)

25. Putative sulfate transporter YPR003C
   sulphate [cytoplasm] <-> sulphate [endoplasmic reticulum]
   Genes: YPR003C
   Note: added after new annotation (PR #142)

26. acetate transport
   acetate [cytoplasm] <-> acetate [endoplasmic reticulum]
   Note: added after Gapfilling (PR #185); rhea:27814; unknown transporter

27. O-phosphoethanolamine transport
   H+ [cytoplasm] + O-phosphoethanolamine [cytoplasm] <-> H+ [endoplasmic reticulum] + O-phosphoethanolamine [endoplasmic reticulum]
   Note: added after Gapfilling (PR #185); seed:rxn05716; unknown transporter

28. UMP transport
   UMP [cytoplasm] <-> UMP [endoplasmic reticulum]
   Note: added after Gapfilling (PR #185); rhea:27926; unknown transporter

29. glutathione transport
   glutathione [cytoplasm] <-> glutathione [endoplasmic reticulum]
   Note: added after Gapfilling (PR #185); seed:rxn08677; unknown transporter

30. UDP-D-glucose transport
   UDP-D-glucose [cytoplasm] <-> UDP-D-glucose [endoplasmic reticulum]
   Note: added after Gapfilling (PR #185); seed:rxn09353; unknown transporter